APS (cpd00193) in ModelSEED biochemistry

formula C10H12N5O10PS, charge -2, mass 425.0; SMILES Nc1ncnc2c1ncn2[C@@H]1O[C@H](COP(=O)([O-])OS(=O)(=O)[O-])[C@@H](O)[C@H]1O; InChIKey IRLPACMLTUPBCL-KQYNXXCUSA-L

Synonyms: 5'-Adenylyl sulfate; 5'-O-[(sulfonatooxy)phosphinato]adenosine; 5'-adenylyl sulfate dianion; Adenosine 5'-phosphosulfate; Adenosine5-phosphosulfate; Adenylyl sulfate; adenosine 5'-phosphosulfate; adenosine 5'-sulphatophosphate

KEGG C00224; MetaCyc APS; ChEBI 58243; BiGG aps

Formed in:
- H2O + 3-phosphoadenylylsulfate => Phosphate + APS (rxn00360, EC 3.1.3.7)
- AMP + H+ + Sulfite + Oxidized glutathione <=> 2 GSH + APS (rxn03983, EC 1.8.4.9)
- AMP + Sulfite + A <=> APS + AH2 (rxn05903, EC 1.8.99.2)
- H2O + ATP + GTP + Sulfate <=> Phosphate + PPi + GDP + APS (rxn09240)
- H2O + ATP + GTP + Sulfate => Phosphate + PPi + GDP + APS (rxn11356)
- AMP + 2 H+ + Sulfite + Acceptor <=> APS + Donor-H2 (rxn19074, EC 1.8.99.2)
- AMP + H+ + glutathione-sulfite => GSH + APS (rxn20666)
- AMP + H+ + Sulfite + Ox-Thioredoxin <=> APS + Red-Thioredoxin (rxn22316, EC 1.8.4.10)
- APS [inside] <=> APS [outside] (rxn34541)
- ADP + H+ => ATP + APS (rxn46550, EC 2.7.1.25)
- AMP + 2 H+ + Sulfite + trdox <=> APS + thioredoxin-dithiol (rxn49444)
- AMP + Sulfite + Sulfur-Acceptors <=> H+ + APS + Donor-H2 (rxn49609)
- AMP + 2 H+ + Sulfite + an oxidized QmoABC electron-transfer protein complex <=> APS + a reduced QmoABC electron-transfer protein complex (rxn59414)
- AMP + 2 H+ + Sulfite + an oxidized AprM electron-transfer protein <=> APS + a reduced AprM electron-transfer protein (rxn59858)
Consumed in:
- ATP + APS <=> ADP + 3-phosphoadenylylsulfate + H+ (rxn00361, EC 2.7.1.25)
- PPi + APS => ATP + Sulfate + H+ (rxn00379, EC 2.7.7.4)
- Phosphate + APS => ADP + Sulfate + H+ (rxn00380, EC 2.7.7.5)
- H2O + APS => AMP + Sulfate + 2 H+ (rxn00381, EC 3.6.2.1)
- ATP + APS => Sulfate + AppppA (rxn01184, EC 2.7.7.53)
- NH3 + APS => Sulfate + 2 H+ + Adenosine 5'-phosphoramidate (rxn01185, EC 2.7.7.51)
- APS + trdrd <=> AMP + H+ + Sulfite + trdox (rxn05256, EC 1.8.4.10)
- H2O + APS + trdrd <=> AMP + Sulfite + trdox (rxn11051)
- APS + FADH2 => FAD + AMP + H+ + Sulfite (rxn11934, EC 1.8.99.2)
- APS + G7071-MONOMER <=> MONOMER-2720 (rxn28304)
- H+ + APS + Cytochrome-C-red <=> AMP + Sulfite + Cytochrome-C-ox (rxn48578)